A KEGG ortholog group

Functional classification
  KEGG Orthology (KO) > Not Included in Pathway or Brite > Unclassified: genetic information processing > Replication and repair

This ortholog is putative RecB family exonuclease.
KEGG ortholog K07465

Genes in model organisms
  Mycobacterium tuberculosis H37Rv: Rv2119

Cross-references
  COG: COG2887
